MNXR162182: Phospholipase D (22:6(4Z,7Z,10Z,13Z,16Z,19Z)/22:6(4Z,7Z,10Z,13Z,16Z,19Z)) (phosphatidylethanolamine)

Reaction: 1-4,7,10,13,16,19-docosahexaenoyl-2-4,7,10,13,16,19-docosahexaenoyl-sn-glycerol-3-phosphate + ethanolamine = Phosphatidylethanolamine(22:6(4Z,7Z,10Z,13Z,16Z,19Z)/22:6(4Z,7Z,10Z,13Z,16Z,19Z)) + H2O
Not balanced or not checked.

The same reaction in each source database:
- BiGG PLDPE_DHA_DHA_c (Phospholipase D (22:6(4Z,7Z,10Z,13Z,16Z,19Z)/22:6(4Z,7Z,10Z,13Z,16Z,19Z)) (phosphatidylethanolamine)): Ethanolamine + H+ + 1-4,7,10,13,16,19-docosahexaenoyl-2-4,7,10,13,16,19-docosahexaenoyl-sn-glycerol-3-phosphate = H2O H2O + Phosphatidylethanolamine(22:6(4Z,7Z,10Z,13Z,16Z,19Z)/22:6(4Z,7Z,10Z,13Z,16Z,19Z))
